# Cyp2c38, cytochrome P450, family 2, subfamily c, polypeptide 38 (Mus musculus)

Lipid-related gene in the LIPID MAPS Proteome Database (LMP002611). Gene ID 13097. UniProt P56655.

Synonyms: -
Alternate names: cytochrome P450 2C38; CYPIIC38; cytochrome P450, 2c38
Map Location: 19 C3 19
EC Number: 1.14.14.1
Catalytic Activity: RH + reduced flavoprotein + O(2) = ROH + oxidized flavoprotein + H(2)O.
Cofactor: Name=heme; Xref=ChEBI:CHEBI:30413; Evidence={ECO:0000250};
Function: Metabolizes arachidonic acid to produce 11,12- epoxyeicosatrienoic acid (EET).
Induction: P450 can be induced to high levels in liver and other tissues by various foreign compounds, including drugs, pesticides, and carcinogens.
Similarity: Belongs to the cytochrome P450 family. {ECO:0000305}.
Subcellular Location: Endoplasmic reticulum membrane; Peripheral membrane protein. Microsome membrane; Peripheral membrane protein.
Tissue Specificity: Liver, brain, kidney, and intestine, with trace amounts in lung and heart.
KEGG pathways: Chemical carcinogenesis; Inflammatory mediator regulation of TRP channels; Serotonergic synapse; Steroid hormone biosynthesis
GO function: heme binding (IEA); iron ion binding (IEA)
GO component: endoplasmic reticulum (IEA); membrane (IEA); Faromatase activity (IEA)
Domains: Cytochrome P450; Cytochrome P450, conserved site; Cytochrome P450, E-class, group I